MAPK3 (ERK1) activation

Organism: Homo sapiens
Source: Reactome R-HSA-110056; GO: ERK1 and ERK2 cascade (GO:0070371)

Part of: RAF-independent MAPK1/3 activation

Mitogen-activated protein kinase kinase MAP2K1 (also known as MEK1) is a dual threonine and tyrosine recognition kinase that phosphorylates and activates MAPK3 (ERK1) (Ohren et al. 2004; Roskoski 2012a).
Evidence (PubMed): 22177953, 15543157

Steps, following the curated links (steps without a link are placed after those that make their inputs):

(1) MAP2K1 binds MAPK3
In the cytoplasm phosphorylated MAP2K1 (MEK1) may encounter monomeric, inactive MAPK3 (ERK1).
IL-6-type receptor activation leads to induction of the MAPK cascade. Experiments using gp130 identified that the gp130 SHP2 (SH2-domain-containing tyrosine phosphatase)-binding site Tyr-759 (Stahl et al. 1995) is required for this activation. Mutation of gp130 Tyr-759 impairs IL-6 induced activation of the MAPK cascade (Kim et al. 1998). While there is a consensus that SHP2 is involved in IL-6-induced activation of the MAPK pathway, the molecular details are uncertain. One proposed mechanism suggests SHP2 acts as an adaptor for Grb2-Sos recruitment (Fukada et al. 1996, Kim & Baumann 1999). IL-6 induced SHP2 recruitment to p-Tyr-759 of gp130 was demonstrated but relatively little of the SHP2 remained associated with gp130, suggesting that SHP2 dissociates from the receptor when phosphorylated. This seems inconsistent with a Grb2-Sos recruitment role for SHP2, though it is possible that only low levels or transient recruitment are required. IL-6 induced ERK activation was not inhibited in cells transfected with a phosphatase inactive mutant of SHP2, whereas an SHP2 mutant missing the Grb2 interaction region significantly suppressed ERK activation. This suggests phosphatase activity is not required for ERK activation while SHP-2 interaction with Grb2 is important. However, overexpression studies can generate artefactual interactions and this interpretation has been questioned (Dance et al. 2008). An alternative proposal suggests that SHP2 and the adaptor protein Gab1 couple gp130 signalling to Erk activation. In this proposal phosphorylated SHP2 dissociates from gp130 and becomes associated with membrane associated Gab1 in a complex with PI3-kinase (Takahashi-Tezuka et al. 1998, Eulenfeld & Schaper 2009). SHP2 interaction is suggested to induce a conformational change in Gab1 that permits Gab1-PI3-kinase activation and enhancement of IL-6-induced Erk pathway activation. However this is speculative, the role of SHP2 phosphatase activity is unclear. Other possible mechanisms are outlined by Dance et al. (2008), extrapolated from growth factor receptor mechanisms but with unknown relevance to IL-6/gp130.
Reaction: p-S218,S222-MAP2K1 + MAPK3 -> MEK1:ERK1
Location: cytosol
Positive regulators: IL6:Tyrosine phosphorylated hexameric IL-6 receptor:Activated JAKs:p-Y546,Y584-PTPN11 [plasma membrane]
Where:
  p-S218,S222-MAP2K1: with O-phospho-L-serine at 218, O-phospho-L-serine at 222
  MEK1:ERK1 = complex of p-S218,S222-MAP2K1, MAPK3
  IL6:Tyrosine phosphorylated hexameric IL-6 receptor:Activated JAKs:p-Y546,Y584-PTPN11 = complex of Tyrosine phosphorylated IL6 receptor hexamer:Activated JAKs, p-Y542,Y580-PTPN11
  Tyrosine phosphorylated IL6 receptor hexamer:Activated JAKs = complex of 2 IL6:IL6RA:Tyrosine phosphorylated IL6RB:Activated JAKs
  IL6:IL6RA:Tyrosine phosphorylated IL6RB:Activated JAKs = any of IL6:IL6RA:Tyrosine phosphorylated IL6RB:Activated JAKs, IL6:sIL6R:Tyrosine phosphorylated IL6ST:Activated JAKs
  IL6:sIL6R:Tyrosine phosphorylated IL6ST:Activated JAKs = complex of IL6:IL6R-2, Tyrosine phosphorylated IL6ST:Activated JAKs
  IL6:IL6R-2 = complex of IL6, IL6R-2
  Tyrosine phosphorylated IL6ST:Activated JAKs = complex of Activated JAK1, JAK2, TYK2, p-5Y-IL6ST-1
  Activated JAK1, JAK2, TYK2 = any of p-Y1034-JAK1, p-Y1007-JAK2, p-Y1054-TYK2
  p-Y1034-JAK1: with O4'-phospho-L-tyrosine at 1034
  p-Y1007-JAK2: with O4'-phospho-L-tyrosine at 1007
  p-Y1054-TYK2: with O4'-phospho-L-tyrosine at 1054
  p-5Y-IL6ST-1: with O4'-phospho-L-tyrosine at 767, O4'-phospho-L-tyrosine at 814, O4'-phospho-L-tyrosine at 905, O4'-phospho-L-tyrosine at 915, O4'-phospho-L-tyrosine at 759
  p-Y542,Y580-PTPN11: with O4'-phospho-L-tyrosine at 542, O4'-phospho-L-tyrosine at 580
Evidence (PubMed): 10409724, 8934572, 8388392, 7871433, 9488469, 9632795, 17993263, 19050043
Follows, from another pathway: TPL2 phosphorylates MEK1, SEK1 (in MAP3K8 (TPL2)-dependent MAPK1/3 activation)
Leads to: step 2

(2) MAP2K1 phosphorylates MAPK3
MAP2K1 (also known as MEK1) phosphorylates the critical Thr202 and Tyr204 on MAPK3 (ERK1), converting two ATP to ADP. Phosphorylation of MAPK3 activates its kinase activity.
MAP2K1 activation requires the phosphorylation of two serine residues (S218 and S222) in the activation loop.
Reaction: MEK1:ERK1 + 2 ATP -> 2 ADP + p-T,Y-ERK1:p-2S-MEK1
Location: cytosol
Catalysed by: MEK1:ERK1, protein serine/threonine kinase activity (active unit: p-S218,S222-MAP2K1) (EC 2.7.11.-)
Inhibitors (-): p-2T-MAP2K1
Where:
  p-T,Y-ERK1:p-2S-MEK1 = complex of p-T202,Y204-MAPK3, p-S218,S222-MAP2K1
  p-T202,Y204-MAPK3: with O-phospho-L-threonine at 202, O4'-phospho-L-tyrosine at 204
  p-2T-MAP2K1 = any of p-S218,S222,T286,T292-MAP2K1, p-T286,T292-MAP2K1
  p-S218,S222,T286,T292-MAP2K1: with O-phospho-L-serine at 218, O-phospho-L-serine at 222, O-phospho-L-threonine at 286, O-phospho-L-threonine at 292
  p-T286,T292-MAP2K1: with O-phospho-L-threonine at 286, O-phospho-L-threonine at 292
Evidence (PubMed): 8388392, 22177953, 8131746, 23954936
Leads to: step 3

(3) Dissociation of p-T,Y-MAPK3:MAP2K1
MAP2K1 (MEK1) dissociates from phosphorylated MAPK3 (ERK1), allowing the dimerization of p-S202,204-MAP2K.
Reaction: p-T,Y-ERK1:p-2S-MEK1 -> p-T202,Y204-MAPK3 + p-S218,S222-MAP2K1
Location: cytosol
Evidence (PubMed): 19219045
Leads on, in another pathway, to: p-T,Y MAPKs dimerize (in Frs2-mediated activation)

(4) Inactivation of MAP2K1 by CDK1
At the beginning of this reaction, 2 molecules of 'ATP', and 1 molecule of 'MEK1' are present. At the end of this reaction, 1 molecule of 'phospho_MEK1', and 2 molecules of 'ADP' are present.
This reaction takes place in the 'cytosol' and is mediated by the 'protein serine/threonine kinase activity' of 'phospho-Cdc2 (Thr 161)'(Shah et al.2003 ).
Reaction: 2 ATP + MEK1 -> 2 ADP + p-2T-MAP2K1
Location: cytosol
Catalysed by: p-T161-CDK1, protein serine/threonine kinase activity (EC 2.7.11.-)
Where:
  MEK1 = any of MAP2K1, p-S218,S222-MAP2K1
  p-T161-CDK1: with O-phospho-L-threonine at 161
Evidence (PubMed): 12586835

Participating genes (10): CDK1, IL6, IL6R, IL6ST, JAK1, JAK2, MAP2K1, MAPK3, PTPN11, TYK2